PEX7 (peroxisomal biogenesis factor 7)
Signalling relations curated in SPIKE. Organism: Homo sapiens.

- Upstream: MIR489 inhibits (-) PEX7. RT-PCR [Schoolmeesters 2009, PMID 19440384]
- Upstream: MIR27A inhibits (-) PEX7. RT-PCR [Schoolmeesters 2009, PMID 19440384]
- Interacts with: PEX14 (IP) [PMID 16189514]; PHYH (IP) [PMID 16189514]; PEX5 (IP) [PMID 16189514]